Pathway figure: Pathways of riboflavin, FMN and FAD biosynthesis in Archaea and Bacteria
Paper: A novel bifunctional transcriptional regulator of riboflavin metabolism in Archaea. Irina A. Rodionova, et al. Nucleic Acids Res. 2017 Apr 20;45(7):3785-3799. PMC5397151, F1

Caption: Pathways of riboflavin, FMN and FAD biosynthesis in Archaea and Bacteria. Alternative ‘archaeal’ and ‘bacterial’ enzymes are shown. Boxes in shades of grey show enzymes/transporters that were identified in at least one studied in this work archaeal species. White boxes denote bacterial enzymes that lack orthologs in any archaeal genome. Metabolic pathway intermediates: I, 2,5-diamino-6-(5-phospho-D-ribosylamino)pyrimidin-4(3H)-one; II, 2-amino-5-formylamino-6-(5-phospho-D-ribosylamino)pyrimidin-4(3H)-one; III, 5-amino-6-(5-phosphoribosylamino)uracil; IV, 2,5-diamino-6-(5-phospho-D-ribosylamino)pyrimidin-4(3H)-one; V, 5-amino-6-(D-ribitylamino)uracil; V’, 5-amino-6-(D-ribitylamino)uracil; VI, 3,4-dihydroxy-2-butanone 4-phosphate; VII, 6,7-dimethyl-8-(D-ribityl)lumazine. Bacterial protein/gene names are provided as in Escherichia coli (note that in some other bacteria such as Bacillus subtilis some of these genes were historically named differently). Supescript ‘N’ and ‘C’ letters denote N- and C-terminal domains in the bifunctional RibD and RibF enzymes. The standard Methanocaldococcus jannaschii protein/gene names are used for archaeal enzymes. Functional roles of riboflavin biosynthetic enzymes are listed in Table . The RibU transporter from the ECF family was previously characterized in a number of Gram-positive bacteria. The RibT transporter from the MFS family is predicted in this work as a part of RbkR regulons in Archaea.
